TESPA1 (Homo sapiens): relations recorded in Comparative Toxicogenomics Database

TESPA1 is affected by Arsenic [PMID 24525453]; S-(1,2-dichlorovinyl)-L-cysteine [PMID 35811015]; aflatoxin B1 [PMID 27153756]; benzo[a]pyrene [PMID 27901495]; bisphenol A [PMID 31601247]; formaldehyde [PMID 27905399]; fulvestrant [PMID 31601247]; lipopolysaccharide [PMID 35811015]; nickel atom [PMID 24768652, 25583101]; propanal [PMID 26079696]; zoledronic acid [PMID 20977926].